EC 1.2.3.3: pyruvate oxidase

Reaction catalysed:
- pyruvate + phosphate + O2 + H(+) = acetyl phosphate + H2O2 + CO2
Other names: phosphate-dependent pyruvate oxidase; pyruvic oxidase
Comments:
- Two reducing equivalents are transferred from the resonant carbanion/enamine forms of 2-hydroxyethyl-thiamine-diphosphate to the adjacent flavin cofactor, yielding 2-acetyl-thiamine diphosphate (AcThDP) and reduced flavin.
- FADH is reoxidized by O2 to yield H2O2 and FAD and AcThDP is cleaved phosphorolytically to acetyl phosphate and thiamine diphosphate.
Class: Oxidoreductases (EC 1.-.-.-) > Acting on the aldehyde or oxo group of donors (EC 1.2.-.-) > With oxygen as acceptor (EC 1.2.3.-)
Rhea reactions: pyruvate + phosphate + O2 + H(+) = acetyl phosphate + H2O2 + CO2 (RHEA:20848)
Cofactors recorded on its proteins: FAD (2), Mg(2+) (2), thiamine diphosphate (2)

Swiss-Prot proteins (2 in 2 organisms):
- Lactiplantibacillus plantarum (strain ATCC BAA-793 / NCIMB 8826 / WCFS1) (Lactobacillus plantarum): pox5 (P37063)
- Streptococcus pneumoniae serotype 4 (strain ATCC BAA-334 / TIGR4): spxB (Q54970)
